Pathway figure: BIM-Mediated AKT Phosphorylation Is a Key Modulator of Arsenic Trioxide-Induced Apoptosis in Cisplatin-Sensitive and -Resistant Ovarian Cancer Cells
Paper: BIM-Mediated AKT Phosphorylation Is a Key Modulator of Arsenic Trioxide-Induced Apoptosis in Cisplatin-Sensitive and -Resistant Ovarian Cancer Cells. Zhu Yuan, et al. PLoS One. 2011;6(5):e20586. PMC3105099, F7
Possible Homo sapiens genes, matched automatically to the figure's text: BCL2L11, AKT1, AKT2, MAPK9, MAPK8, AKT3, MAPK10, JUN

Caption: ATO induced JNK pathway activation, and then activated JNK regulated BIM activation. BIM expression upregulated caspase-3 activation and subsequent apoptosis at the first stage. Activated caspase-3 triggered PP2A-linked AKT dephosphorylation, and then AKT dephosphorylation further enhanced caspase-3 cleavage and apoptosis at the second stage.
